Ortholog: N-carbamoylsarcosine amidase
KEGG ortholog K08687
EC: 3.5.1.59

Reactions catalysed:
- N-Carbamoylsarcosine + H2O <=> Sarcosine + CO2 + Ammonia (R01563)

Pathways:
- Arginine and proline metabolism (map00330)
- Metabolic pathways (map01100)

Functional classification:
- Enzymes > 3. Hydrolases > 3.5  Acting on carbon-nitrogen bonds, other than peptide bonds > 3.5.1  In linear amides > 3.5.1.59  N-carbamoylsarcosine amidase

Cross-references:
- GO: 0050127
